Reaction: N-acetyl-2,7-anhydro-alpha-neuraminate (MNXM1104655) + beta-lactose (MNXM734837) = Sialyl-alpha-(2,3)-lactose (MNXM162867) + H2O (WATER)
Not balanced or not checked.

The same reaction in each source database:
- SABIO-RK: H2O + Sialyl-alpha-(2,3)-lactose = Lactose + 2,7-Anhydro-alpha-N-acetylneuraminic acid

Names: exo-alpha-sialidase
EC numbers: 3.2.1.18 (exo-alpha-sialidase)
Source identifiers: SABIO-RK 13087
MetaNetX MNXR131739
